Organism: Rattus norvegicus
Assembly: Homodimer

Components:
App processed chain (Amyloid-beta precursor protein, UniProt P08592-PRO_0000000164), 2 copies

PDB structures: 2li9
Evidence: biological system reconstruction evidence based on orthology evidence used in manual assertion (ECO:0005544)
References: PMID 26719327, PMID 26898943, PMID 18568035, PMID 23106396, PMID 28197076, PMID 22225807

Complex: Amyloid-beta protein 40 complex
Complex Portal accession: CPX-1109
Also called: beta-amyloid protein 40 homodimer; beta-amyloid protein 40 complex; beta-amyloid-40 complex; beta amyloid protein 40 complex; amyloid-beta-40 complex; amyloid beta protein 40 complex; amyloid-beta protein 40 homodimer; amyloid-beta-40 homodimer; amyloid beta protein 40 homodimer; beta-amyloid-40 homodimer; beta amyloid protein 40 homodimer; Abeta protein 40 complex

Protein complex involved in modulation of signaling and synaptic function in the brain, predominantly in the cerebral cortex and hippocampus. May have a role in depressing synaptic activity thus preventing excitotoxicity. Influences synaptic plasticity through various receptors, including NMDAR, mGluR and alpha7 nicotinic acetylcholine receptors (CPX-233). Mediates dendritic spine loss leading to decreased synapse density, inhibition of long-term potentiation (LTP), enhancement of long-term depression (LTD), excessive calcium influx and mitochondrial impairment. May affect metal ion homeostasis by celating synaptic copper, zinc or iron ions. Mostly found in the extracellular space with a small proportion occurring as membrane-bound species. Dimers and oligomers (CPX-1182) of soluble amyloid-beta peptides are the main pathogenic species linked to Alzheimer's disease. Insoluble fibrils and plaques form during the latter stages of the disease. Chaperones, such as alphaB-crystallins or clusterin (P05371), bind to misfolded oligomeric species and form long-lived complexes, thereby preventing both their further growth into fibrils and their dissociation into synaptotoxic dimers. Amyloid-beta peptide may act as transcription factor for its own precursor protein App and its cleavage enzyme BACE1 (P56819) initiating a positive feedback mechanism that ultimately leads to amyloidogenesis and Alzheimer's disease.

Properties: Amyloid-beta protein 40 dimers are the smallest synaptotoxic species of the amyloid beta A4 protein and are inherently less thermodynamically stable than their oligomeric forms. Form anti-parallel beta-sheets.

Gene Ontology: positive regulation of long term synaptic depression (GO:1900454); negative regulation of long-term synaptic potentiation (GO:1900272); negative regulation of dendritic spine maintenance (GO:1902951); extracellular space (GO:0005615); plasma membrane (GO:0005886); amyloid-beta complex (GO:0106003); metal ion binding (GO:0046872)